Pathway: GMP biosynthesis
Organism: Escherichia coli O81 (strain ED1a)

Class: Purine metabolism

Sub-pathway: GMP from XMP (L-Gln route)
Step 1 of 1: GMP synthase [glutamine-hydrolyzing], gene guaA (ECED1_2931), UniProt B7MYD5, EC 6.3.5.2
  XMP + L-glutamine + ATP + H2O = GMP + L-glutamate + AMP + diphosphate + 2 H(+) [RHEA:11680]
  Evidence for the pathway: by sequence model
